A glycan

Properties:
- Composition: (ADP)1

Reactions:
- 1,4-alpha-D-Glucan(n) + ADP-glucose <=> 1,4-alpha-D-Glucan(n+1) + this glycan (R06049, EC 2.4.1.21)
- ATP + Cellobiose <=> this glycan + G10518 (R06176, EC 2.7.1.85)
- O-mannose core M3 + ATP <=> Phospho-core M3 + this glycan (R12293, EC 2.7.1.183)

The glycan described above: ADP
KEGG glycan G11113
Also called: Adenosine 5'-phosphate; (ADP)1

Comment:
- Same as: C00008
